L-leucyl-demethylarginomycin (cpd35138) in ModelSEED biochemistry

formula C23H38N9O6, charge 1, mass 536.61; SMILES CC(C)C[C@H]([NH3+])C(=O)N[C@H](C(=O)N[C@H]1C=C[C@H](n2ccc(N)nc2=O)O[C@@H]1C(=O)[O-])C(C)CC[NH+]=C(N)N; InChIKey INRNKHHTEKJDTA-JKXRSWOVSA-O

MetaCyc CPD-17165

Formed in:
- ATP + L-Leucine + demethylarginomycin <=> ADP + Phosphate + H+ + L-leucyl-demethylarginomycin (rxn46413)
Consumed in:
- S-Adenosyl-L-methionine + L-leucyl-demethylarginomycin => S-Adenosyl-homocysteine + H+ + L-leucyl-arginomycin (rxn43671)